Organism: Chloroflexus aggregans (strain MD-66 / DSM 9485)

Sub-pathway: CTP from cytidine
Step 1 of 3: Uridine kinase, gene udk (Cagg_1385), UniProt B8G8N0, EC 2.7.1.48
  uridine + ATP = UMP + ADP + H(+) [RHEA:16825]
  cytidine + ATP = CMP + ADP + H(+) [RHEA:24674]
  Location: Cytoplasm
  Evidence for the pathway: by sequence model

Pathway: CTP biosynthesis via salvage pathway (pyrimidine metabolism) in Chloroflexus aggregans (strain MD-66 / DSM 9485).
